Type: protein
Organism: Homo sapiens

Targets:
- [this protein] up-regulates SLC2A4 (indirect). PMID 12687004
- [this protein] is a component of Exocyst_EXOC6 variant (complex). PMID 26240175
- [this protein] is a component of Exocyst_EXOC6B variant (complex). PMID 26240175

Regulator: EXOC7
Identifier: Q9UPT5
Protein name: Exocyst complex component 7